Glycolysis in Campylobacter jejuni subsp. jejuni serotype O:23/36 (strain 81-176)

Class: Carbohydrate degradation

Sub-pathway: D-glyceraldehyde 3-phosphate and glycerone phosphate from D-glucose
Step 4 of 4: Fructose-bisphosphate aldolase, gene fba (CJJ81176_0625), UniProt A1VYV7, EC 4.1.2.13
  beta-D-fructose 1,6-bisphosphate = D-glyceraldehyde 3-phosphate + dihydroxyacetone phosphate [RHEA:14729]
  Cofactors: Zn(2+)
  Function: Catalyzes the aldol condensation of dihydroxyacetone phosphate (DHAP or glycerone-phosphate) with glyceraldehyde 3-phosphate (G3P) to form fructose 1,6-bisphosphate (FBP) in gluconeogenesis and the reverse reaction in glycolysis.

Sub-pathway: pyruvate from D-glyceraldehyde 3-phosphate
Step 2 of 5: Phosphoglycerate kinase, gene pgk (CJJ81176_1401), UniProt A1W116, EC 2.7.2.3
  (2R)-3-phosphoglycerate + ATP = (2R)-3-phospho-glyceroyl phosphate + ADP [RHEA:14801]
  Location: Cytoplasm
  Evidence for the pathway: by sequence model
Step 3 of 5: 2,3-bisphosphoglycerate-independent phosphoglycerate mutase, gene gpmI (CJJ81176_0460), UniProt A1VYF1, EC 5.4.2.12
  (2R)-2-phosphoglycerate = (2R)-3-phosphoglycerate [RHEA:15901]
  Cofactors: Mn(2+)
  Evidence for the pathway: by sequence model
Step 4 of 5: Enolase, gene eno (CJJ81176_1668), UniProt A1W1S4, EC 4.2.1.11
  (2R)-2-phosphoglycerate = phosphoenolpyruvate + H2O [RHEA:10164]
  Cofactors: Mg(2+)
  Location: Cytoplasm. Secreted. Cell surface
  Evidence for the pathway: by sequence model
